# PRKCD (protein kinase C delta)

Organism: Oryctolagus cuniculus
Source: PhosphoSitePlus kinase-substrate dataset
Notation: residue and position, then seven residues on each side, with modifiable residues in lower case

Substrates (2):
- CACNA1C (calcium voltage-gated channel subunit alpha1 C): S1674 QGLVGKPsQRNALSL (in vitro, human kinase); S1928 ASLGRRAsFHLECLK in CAC1F_C (in vitro, human kinase); S528 ARLAHRIsKSKFsRY (in vitro, human kinase); S533 RIsKSKFsRYWRRWN (in vitro, human kinase)
- DBI (diazepam binding inhibitor, acyl-CoA binding protein): T65 AWNELKGtSKESAMR in ACBP (in vivo, human kinase); T42 AtVGDVNtERPGMLD in ACBP (in vivo, human kinase)
